Candidate Homo sapiens genes, from OCR of the figure and alias matching: SRC, PDGFRB, PDGFRA, AKT1, AKT2, AKT3, PIK3CA, PIK3CB, PIK3CD, PIK3CG, PIK3R3, PIK3R4, PIK3R5, PIK3R6, PIK3R1, PIK3R2, FOS, FOSB, JUN, JUNB, JUND, FOSL1, FOSL2, MMP9

Caption: Proposed model to illustrate the signaling pathways involved in MMP-9 expression in RBA-1 cells infected with JEV. JEV-induced MMP-9 expression is mediated through ROS/c-Src/PDGFR/PI3K/Akt/MAPKs leading to AP-1 activation in RBA-1 cells.
Paper: Japanese encephalitis virus induces matrix metalloproteinase-9 expression via a ROS/c-Src/PDGFR/PI3K/Akt/MAPKs-dependent AP-1 pathway in rat brain astrocytes. Chuen-Mao Yang, et al. J Neuroinflammation. 2012;9:12-12. PMC3298505, F8
Pathway figure: Proposed model to illustrate the signaling pathways involved in MMP-9 expression in RBA-1 cells infected with JEV
